Causal activity model. Organism: Mus musculus.

1. activity of Atp1a3 [mutant phenotype: PMID 22520507]
   is causally upstream of or within behavior [mutant phenotype: PMID 22520507]
2. activity of Atp1a3 [genetic interaction: PMID 22520507]
   is causally upstream of or within circadian rhythm [genetic interaction: PMID 22520507]
3. activity of Agrn [genetic interaction: PMID 22520507]
   is causally upstream of or within behavior [genetic interaction: PMID 22520507]
4. activity of Agrn [genetic interaction: PMID 22520507]
   is causally upstream of or within circadian rhythm [genetic interaction: PMID 22520507]
Other statements:
- Atp1a3
- behavior
- molecular_function

Gene products: Agrn, Atp1a3

Model: Atp1a3, Agrn mouse PMID:22520507